Pathway: S-adenosyl-L-methionine biosynthesis
Organism: Ruegeria sp. (strain TM1040) (Silicibacter sp.)

Class: Amino-acid biosynthesis

Sub-pathway: S-adenosyl-L-methionine from L-methionine
Step 1 of 1: S-adenosylmethionine synthase, gene metK (TM1040_0193), UniProt Q1GK90, EC 2.5.1.6
  L-methionine + ATP + H2O = S-adenosyl-L-methionine + phosphate + diphosphate [RHEA:21080]
  Cofactors: Mg(2+), K(+)
  Location: Cytoplasm
  Evidence for the pathway: by sequence model
